Left side:
- L-asparagine [L-asparagine zwitterion] (inside): CHEBI:58048; formula C4H8N2O3, charge 0; SMILES NC(=O)C[C@H]([NH3+])C(=O)[O-]
- H(+) [hydron] (outside): CHEBI:15378; formula H, charge 1; SMILES [H+]
Right side:
- L-asparagine [L-asparagine zwitterion] (outside): CHEBI:58048; formula C4H8N2O3, charge 0; SMILES NC(=O)C[C@H]([NH3+])C(=O)[O-]
- H(+) [hydron] (inside): CHEBI:15378; formula H, charge 1; SMILES [H+]
Reaction SMILES (left to right): NC(=O)C[C@H]([NH3+])C(=O)[O-].[H+]>>NC(=O)C[C@H]([NH3+])C(=O)[O-].[H+]
Status: approved, transport across a membrane, chemically balanced.

These participants make up RHEA:28975: L-asparagine(in) + H(+)(out) = L-asparagine(out) + H(+)(in)
Cross-references: EcoCyc TRANS-RXN-262; MetaCyc TRANS-RXN-262
